N-glycan degradation in Aspergillus fischeri (strain ATCC 1020 / DSM 3700 / CBS 544.65 / FGSC A1164 / JCM 1740 / NRRL 181 / WB 181) (Neosartorya fischeri)

Class: Glycan metabolism

Member: Beta-mannosidase A, gene mndA, UniProt A1DMT2, EC 3.2.1.25
  Hydrolysis of terminal, non-reducing beta-D-mannose residues in beta-D-mannosides.
  Location: Secreted
Member: Beta-mannosidase B, gene mndB, UniProt A1D911, EC 3.2.1.25
  Hydrolysis of terminal, non-reducing beta-D-mannose residues in beta-D-mannosides.
